diphenylamine degradation

Source: MetaCyc pathway diagram

Identifier: PWY-6532

Processes:
1. O2 + diphenylamine + NADH + H+ => catechol + NAD+ + aniline
   catalysed by: diphenylamine dioxygenase (DpaAc, DpaAa, DpaAd)
